tetrahydropteridine recycling
Source: HumanCyc, through Pathway Commons. Organism: Homo sapiens.
Genes (3): PCBD1, PCBD2, QDPR
Small molecules (2): (6R)-5,6,7,8-tetrahydrobiopterin; 6,7-dihydrobiopterin
Pathway Commons derived these pairs by rule from the database's reactions. Any PMIDs belong to those reactions, and may not test the pair.

Binary relations derived from the pathway's reactions:
PCBD1 catalyses a step that precedes the step catalysed by QDPR [PMID 3033643, 7744010, 8262916, 8352282, 8444860, 10727395].
PCBD2 catalyses a step that precedes the step catalysed by QDPR [PMID 11980910].
6,7-dihydrobiopterin is consumed under control of QDPR.
6,7-dihydrobiopterin is used to produce (6R)-5,6,7,8-tetrahydrobiopterin.
PCBD1 controls production of 6,7-dihydrobiopterin [PMID 8444860].
PCBD2 controls production of 6,7-dihydrobiopterin [PMID 11980910].
QDPR controls production of (6R)-5,6,7,8-tetrahydrobiopterin.